RCAN1
Type: protein
Organism: Homo sapiens
Identifier: P53805
Protein name: Calcipressin-1

Curated causal relations that act on it:
DYRK1A (Dual specificity tyrosine-phosphorylation-regulated kinase 1A) up-regulates RCAN1 by phosphorylation at Ser167 (FLISPPAsPPVGWKQ).
  Evidence (PMID 16126726; Homo sapiens, T-lymphocyte): We show that rcan1 self-associates and forms multimers, and that this process is promoted by the dyrk1a-mediated phosphorylation of rcan1 at the thr(192) residue. these results suggest that the phosphorylation of rcan1 by dyrk1a stimulates the formation of insoluble aggregates upon aging.
  Evidence (PMID 12809556; Homo sapiens): In the present study, dyrk1a is shown to directly interact with and phosphorylate rcan1 at ser112 and thr192 residues. Dyrk1a-mediated phosphorylation of rcan1 at ser112 primes the protein for the gsk3_-mediated phosphorylation of ser108.

ERK1/2 (protein family: MAPK3, MAPK1) up-regulates the activity of RCAN1 by phosphorylation.
  Evidence (PMID 12063245; Mus musculus, C2C12 cell; inferred from 70% family members): Consensus phosphorylation sites for p42/44 MAPK and GSK-3 are present in the SP repeat of MCIP1 at serine 112 and serine 108, respectively  Several endogenous proteins are capable of inhibiting the catalytic activity of calcineurin. Modulatory calcineurin interacting protein 1 (MCIP1) is unique among these proteins on the basis of its pattern of expression and its function in a negative feedback loop to regulate calcineurin activity. Here we show that MCIP1 can be phosphorylated by MAPK and glycogen synthase kinase-3 and that phosphorylated MCIP1 is a substrate for calcineurin.

GSK3B (Glycogen synthase kinase-3 beta) up-regulates the activity of RCAN1 by phosphorylation at Ser163 (PDKQFLIsPPASPPV).
  Evidence (PMID 12063245; Mus musculus, C2C12 cell): Consensus phosphorylation sites for p42/44 MAPK and GSK-3 are present in the SP repeat of MCIP1 at serine 112 and serine 108, respectively  Several endogenous proteins are capable of inhibiting the catalytic activity of calcineurin. Modulatory calcineurin interacting protein 1 (MCIP1) is unique among these proteins on the basis of its pattern of expression and its function in a negative feedback loop to regulate calcineurin activity. Here we show that MCIP1 can be phosphorylated by MAPK and glycogen synthase kinase-3 and that phosphorylated MCIP1 is a substrate for calcineurin.

Gbeta (protein family: GNB5, GNB3, GNB1, GNB2, GNB4) up-regulates the activity of RCAN1 by phosphorylation.
  Evidence (PMID 12063245; Mus musculus, C2C12 cell; inferred from 70% family members): Consensus phosphorylation sites for p42/44 MAPK and GSK-3 are present in the SP repeat of MCIP1 at serine 112 and serine 108, respectively  Several endogenous proteins are capable of inhibiting the catalytic activity of calcineurin. Modulatory calcineurin interacting protein 1 (MCIP1) is unique among these proteins on the basis of its pattern of expression and its function in a negative feedback loop to regulate calcineurin activity. Here we show that MCIP1 can be phosphorylated by MAPK and glycogen synthase kinase-3 and that phosphorylated MCIP1 is a substrate for calcineurin.

LRRK2 (Leucine-rich repeat serine/threonine-protein kinase 2) up-regulates the activity of RCAN1 by phosphorylation.
  Evidence (PMID 28553204; Homo sapiens): LRRK2 Directly Phosphorylates RCAN1.

MAP3K3 (Mitogen-activated protein kinase kinase kinase 3) up-regulates RCAN1 by phosphorylation at Ser167 (FLISPPAsPPVGWKQ).
  Evidence (PMID 12809556; Homo sapiens, T-lymphocyte): Essential role of mekk3 signaling in angiotensin ii-induced calcineurin/nuclear factor of activated t-cells activation
  Evidence (PMID 16126726; Homo sapiens, T-lymphocyte): Essential role of mekk3 signaling in angiotensin ii-induced calcineurin/nuclear factor of activated t-cells activation

MAP3K7 (Mitogen-activated protein kinase kinase kinase 7) up-regulates the activity of RCAN1 by phosphorylation.
  Evidence (PMID 19136967; Homo sapiens): Here we showed that TAK1 directly phosphorylated RCAN1 at two novel sites (serine 94 and -136), resulting in activation of calcineurin-NFAT signaling. Indeed, low doses of RCAN1 facilitated calcineurin-nuclear factor of activated T cells signaling in the presence of TGF-β-activated kinase 1+TAB1 ( ), suggesting that TGF-β-activated kinase 1 augments calcineurin-nuclear factor of activated T cells signaling through RCAN1.

MAPK1 (Mitogen-activated protein kinase 1) up-regulates the activity of RCAN1 by phosphorylation at Ser167 (FLISPPAsPPVGWKQ).
  Evidence (PMID 12063245; Mus musculus, C2C12 cell): Consensus phosphorylation sites for p42/44 MAPK and GSK-3 are present in the SP repeat of MCIP1 at serine 112 and serine 108, respectively  Several endogenous proteins are capable of inhibiting the catalytic activity of calcineurin. Modulatory calcineurin interacting protein 1 (MCIP1) is unique among these proteins on the basis of its pattern of expression and its function in a negative feedback loop to regulate calcineurin activity. Here we show that MCIP1 can be phosphorylated by MAPK and glycogen synthase kinase-3 and that phosphorylated MCIP1 is a substrate for calcineurin.

MAPK3 (Mitogen-activated protein kinase 3) up-regulates the activity of RCAN1 by phosphorylation at Ser167 (FLISPPAsPPVGWKQ).
  Evidence (PMID 12063245; Mus musculus, C2C12 cell): Consensus phosphorylation sites for p42/44 MAPK and GSK-3 are present in the SP repeat of MCIP1 at serine 112 and serine 108, respectively  Several endogenous proteins are capable of inhibiting the catalytic activity of calcineurin. Modulatory calcineurin interacting protein 1 (MCIP1) is unique among these proteins on the basis of its pattern of expression and its function in a negative feedback loop to regulate calcineurin activity. Here we show that MCIP1 can be phosphorylated by MAPK and glycogen synthase kinase-3 and that phosphorylated MCIP1 is a substrate for calcineurin.

JUN (Transcription factor Jun) increases the expression of RCAN1 by transcriptional regulation (indirect).
  Evidence (PMID 18641051; Mus musculus): Taken together, our findings suggest that c-Jun, a transcription factor downstream of the JNK signaling pathway, up-regulates Adapt78 expression in response to TG-induced ER stress and contributes to protection against TG-induced cell death.

HES1 (Transcription factor HES-1) represses the expression of RCAN1 by transcriptional regulation.
  Evidence (PMID 15866158; Mus musculus, keratinocyte): Increased Calcineurin/NFAT activity by Notch signaling involves downregulation of Calcipressin, an endogenous Calcineurin inhibitor, through a HES-1-dependent mechanism .... Chromatin immunoprecipitation (ChIP) analysis of keratinocytes overexpressing HES-1 showed that this protein can bind to the HES binding sites present in both distal and proximal promoters